A model illustrating the role of the N-end rule pathway in N-terminal arginylation of ER-residing proteins and the ligand-mediated regulation of autophagy in stressed cells
N-terminal Arginylation Targets Endoplasmic Reticulum Chaperone BiP to Autophagy Through p62 Binding. Hyunjoo Cha-Molstad, et al. Nat Cell Biol. 2015 Jul;17(7):917-929. PMC4490096, F8

A model illustrating the role of the N-end rule pathway in N-terminal arginylation of ER-residing proteins and the ligand-mediated regulation of autophagy in stressed cells. In this model, ER residents and clients acquire cotranslationally and cotranslocationally the degrons of the N-end rule pathway, which normally remain separated from cytosolic N-end rule machinery. N-terminal arginylation of ER-residing proteins, especially BiP, is induced by various stress signals such as cytosolic misfolded proteins that are initially tagged with Ub but cannot be readily processed by the proteasome (Step 1). One physiological stress signal that induces N-terminal arginylation of ER proteins is the presence of cytosolic foreign dsDNA which triggers innate immune responses. N-terminal arginylation is thought to occur when the N-terminal residue of the substrates is exposed to the cytosolic surface of the ER membrane (Step 2), which may facilitate the cytosolic relocalization of arginylated ER proteins. We do not exclude the possibility that N-terminal arginylation occurs after the substrates complete their cytosolic relocalization. Arginylated ER proteins relocated to non-ER compartments appear to have both shared and distinct functions and metabolic fates. At least a subpopulation of cytosolic R-BiP appears to be associated with its cargoes such as cytosolic misfolded proteins (Step 3). R-BiP, alone or loaded with its cargo, binds to the ZZ domain of p62 through the N-end rule interaction of its Nt-Arg (Step 4). This induces an allosteric conformational change of p62, exposing PB1 and LIR domains. PB1 domain promotes self-oligomerization and aggregation of p62 (Step 5), together with cargoes such as cytosolic misfolded proteins (Step 6). LIR domain mediates the interaction of p62 with LC3 on the autophagic membranes (Step 7). In this model, the Nt-Arg residue acts as an autophagic delivery determinant to autophagosomes for BiP and its cargoes, an activating ligand to p62, and an autophagic degron for BiP and the cargoes of R-BiP and p62.
